trans,polycis-decaprenyl diphosphate synthase
KEGG ortholog K14215
EC: 2.5.1.86

Reactions catalysed
* 2-cis,6-trans-Farnesyl diphosphate + 7 Isopentenyl diphosphate <=> trans,octacis-Decaprenyl diphosphate + 7 Diphosphate (R09244)

Pathways
* Terpenoid backbone biosynthesis (map00900)
* Biosynthesis of secondary metabolites (map01110)

Functional classification
* Enzymes > 2. Transferases > 2.5  Transferring alkyl or aryl groups, other than methyl groups > 2.5.1  Transferring alkyl or aryl groups, other than methyl groups (only sub-subclass identified to date) > 2.5.1.86  trans,polycis-decaprenyl diphosphate synthase

Genes in model organisms
* Mycobacterium tuberculosis H37Rv: uppS

Cross-references
* COG: COG0020

References
* Kaur D et al. Decaprenyl diphosphate synthesis in Mycobacterium tuberculosis. J Bacteriol 186:7564-70 (2004) doi:10.1128/JB.186.22.7564-7570.2004
